Organism: Escherichia coli K-12
Cofactors: Pyridoxal 5'-phosphate
EC: 2.6.1.57; 2.6.1.107
Copies in the complex: 2

Function
Involved in transferase activity. An aromatic amino acid + 2-oxoglutarate = an aromatic oxo acid + L-glutamate.

Reactions catalysed
L-Phenylalanine + Oxygen <=> Oxoglutaric acid + Phenylpyruvic acid

Enzyme or complex: phenylalanine aminotransferase (Aromatic-amino-acid aminotransferase, tyrB, UniProt P04693)